Ldlrad3: innate immunity interactions
Curated in InnateDB. Organism: Mus musculus.

- Tal1 interacts with Ldlrad3 (physical association; Ldlrad3 dna). chromatin immunoprecipitation assay, hematopoietic progenitor cell, hematopoietic cell line, PMID 19346495